hsa-miR-4512
Homo sapiens, miRTarBase

Content: experimentally tested microRNA to target interactions; genes are those of the organism named

Weak evidence from HITS-CLIP, PMID 19536157 (3):
CDH5, INF2, IGF2R

Weak evidence from HITS-CLIP, PMID 23313552 (1):
- CREB3L2 (cAMP responsive element binding protein 3 like 2)

Weak evidence from HITS-CLIP, PMID 23824327 (9):
NFATC2, VDAC2, KIF1C, APPL1, TXNDC16, CYCS, MCM9, TMEM134, LMX1B

Weak evidence from HITS-CLIP, PMID 27418678 (2):
CYP7B1 WASF2

Weak evidence from HITS-CLIP, PMID 28735896 (1):
- SLC66A2 (solute carrier family 66 member 2)

Weak evidence from PAR-CLIP, PMID 20371350 (3):
- BTN2A2 (butyrophilin subfamily 2 member A2)
- EFEMP2 (EGF-like fibulin extracellular matrix protein 2)
- TMEM184A (transmembrane protein 184A)

Weak evidence from PAR-CLIP, PMID 21572407 (4):
- ARHGAP12 (Rho GTPase activating protein 12)
- DDX3X (DEAD-box helicase 3 X-linked)
- EMB (embigin)
- SFPQ (splicing factor proline and glutamine rich)

Weak evidence from PAR-CLIP, PMID 22012620 (3):
- TMEM67 (transmembrane protein 67)
- TOMM40L (translocase of outer mitochondrial membrane 40 like)
- FOXK2 (forkhead box K2)

Weak evidence from PAR-CLIP, PMID 22100165 (1):
TSTD2

Weak evidence from PAR-CLIP, PMID 22291592 (1):
MAP1LC3B

Weak evidence from PAR-CLIP, PMID 23446348 (2):
LUZP1, H4C8

Weak evidence from PAR-CLIP, PMID 23592263 (4):
ALG9, DCAF7, H4C14, H4C15

Weak evidence from PAR-CLIP, PMID 23708386 (1):
- ANKRD24 (ankyrin repeat domain 24)

Weak evidence from PAR-CLIP, PMID 24398324 (4):
- KIF5B (kinesin family member 5B)
- ACER2 (alkaline ceramidase 2)
- PHLDA3 (pleckstrin homology like domain family A member 3)
- TSLIG3A (tRNA splicing ligase complex subunit 3A)

Weak evidence from PAR-CLIP, PMID 26701625 (8):
CASKIN2, CTDSP1, LASP1, LIMK1, MAP2K3, MARCKSL1, MLLT1, SETDB1

Weak evidence from PAR-CLIP, PMID 27292025 (1):
MTRNR2L1
